Candidate Homo sapiens genes, from OCR of the figure and alias matching: RPTOR, FAS, AKT3, IL10, AKT2, AKT1, MTOR

Caption: ALPS is a defined by defects in the Fas apoptotic pathway; however, individuals with causative mutations do not always manifest disease symptoms. Fas must be recruited into lipid rafts in order to stimulate apoptosis. We hypothesize that in ALPS the defects in the Fas pathway lead to decreased distribution of Fas receptor into lipid rafts, thereby activating the serine threonine kinase Akt. In support, Akt activity and distribution of Fas into lipid rafts are inversely correlated in some lymphocyte subsets.[] Constitutive activation of Akt stimulates the mTOR pathway, causing uncontrolled proliferation of the double negative T cells (DNTs) with consequent lymphadenopathy and splenomegaly. These DNTs also secrete IL-10, causing autoimmunity.High levels of IL-10 down-regulate TGF-β producing Tregs, a subset of T lymphocytes that can regulate immune tolerance.[,] We observe abnormally low Treg numbers in ALPS (unpublished). Moreover, low levels of TGF-β producing T-cells can cause an “ALPS-like” disease in mice.[] Thus, the Treg dysregulation may exacerbate the systemic autoimmunity. Accordingly, mTOR inhibitors, including sirolimus may alleviate ALPS through combined mechanisms indicated by stars. First, mTOR inhibitors can directly target the dysregulated PI3K/Akt/mTOR signaling axis and reduce accumulation of abnormal DNTs. Second, mTOR inhibitors may block signaling through IL-10.[,] Finally, in contrast to most immunosuppressants, mTOR inhibitors can spare Tregs, and thereby help to reset the immune imbalance.
Paper: New Advances in the Diagnosis and Treatment of Autoimmune Lymphoproliferative Syndrome (ALPS). David T. Teachey. Curr Opin Pediatr. ;24(1):1-8. PMC3673763, Figure 2
Pathway figure: New Advances in the Diagnosis and Treatment of Autoimmune Lymphoproliferative Syndrome (ALPS)
